LOXL3 (Homo sapiens): relations recorded in HumanCyc
Pathway Commons derived these pairs by rule from the database's reactions. Any PMIDs belong to those reactions, and may not test the pair.

LOXL3 catalyses a step that follows the step catalysed by ABHD14B [PMID 31478652]; PARK7 [PMID 25416785].
LOXL3 catalyses a step that precedes the step catalysed by CAT [PMID 10666617, 12872997, 28065600]; CPS1 [PMID 6249820, 7248316]; EPX [PMID 28065600]; GLUL [PMID 8551033, 9359847]; GMPR; GMPR2; GNPDA1; GNPDA2; GPX1 [PMID 5549561, 8204670, 28065600]; GPX2 [PMID 8428933, 28065600]; GPX3 [PMID 41816, 3619451, 3668526, 3693360, 5246001, 9639555 and 3 more]; GPX5 [PMID 41816, 3619451, 3693360, 5246001, 9639555, 18936159 and 2 more]; GPX6 [PMID 41816, 3619451, 3693360, 5246001, 9639555, 18936159 and 2 more]; GPX7 [PMID 22157330, 28065600]; GPX8 [PMID 28065600]; LPO [PMID 41816, 265188, 348097, 352945, 396883, 3349029 and 20 more]; PRDX1 [PMID 28065600]; PRDX2 [PMID 28065600]; PXDN [PMID 41816, 5246001, 15951440, 19729652, 22842973, 22976969 and 3 more]; PXDNL [PMID 28065600]; TPO [PMID 41816, 67547, 1722671, 5246001, 28065600].
LOXL3 controls production of acetamide [PMID 28065600]; ammonium; hydrogen peroxide [PMID 41816, 5246001, 28065600].